Automatic matches of the figure's words to Homo sapiens gene names (unchecked): ADSL, TLR1, TLR2, TLR3, TLR4, TLR5, TLR6, TLR7, TLR8, TLR9, TLR10, IRF6, MAPK1, MAPK3, MAPK11, MAPK12, MAPK13, MAPK14, MAPK8, MAPK9, MAPK10, NFKB1, SPACA9, SPG21

Caption: Mechanisms of AMPs improving host immune function. AMPs can inhibit inflammatory responses caused by Toll-like receptor ligands. Antimicrobial peptide inhibits an increase in the pro-inflammatory cytokine TNF-α from macrophages induced by LPS via Toll-like receptor ligands. This prevents a combination of LPS and lipopolysaccharide-binding proteins to suppress the increase in inflammatory cytokine levels caused by LPS on the cell membranes of macrophages. Furthermore, AMPs mediate NF-κB signaling and cellular immune responses by regulating the MAPK signaling pathway to improve immune function
Paper: Biological Function of Antimicrobial Peptides on Suppressing Pathogens and Improving Host Immunity. Zhiqian Lyu, et al. Antibiotics (Basel). 2023 Jun;12(6). PMC10295117, F4
Pathway figure: AMPs improving host immune function
